Organism: Homo sapiens

Regulation collected from pathway and interaction resources:
1. Binding partners, no direction known: EIF2B1 [HuRI, IntAct; PMID 25416956, 31515488, 32296183]

Intercellular roles and location: intracellular

Target: RD3
Identifier: Q7Z3Z2
Protein name: Protein RD3